Fragment of the DEC-signaling pathway network obtained for the striatum and frontal cortex at 24 h after tMCAO
Differential Expression of Circular RNAs in Rat Brain Regions with Various Degrees of Damage After Ischemia–Reperfusion. Ivan V. Mozgovoy, et al. Int J Mol Sci. 2025 Nov;26(21). PMC12608004, F7

A fragment of the DEC-signaling pathway network obtained for the striatum and frontal cortex at 24 h after tMCAO. Signaling pathways (KEGG) are shown as rectangles, DECs as ovals. Signaling pathways are grouped into clusters. Pathway cluster 1 (PC1) includes signaling pathways that are distinguished only in the IR-s vs. SO-s comparison. Pathway cluster 2 (PC2) includes signaling pathways that are distinguished only in the IR-f vs. SO-f comparison. Pathway cluster 3 (PC3) includes signaling pathways that are distinguished for both comparisons, IR-f vs. SO-f and IR-s vs. SO-s. The first 3 most significant signaling pathways from PC1–PC3 are shown. DECs on the right side of the figure are found only in the IR-s vs. SO-s comparison; on the left side of the figure, only in the IR-f vs. SO-f comparison. The first 10 DECs involved in competition with the maximum number of genes (mRNAs) associated with PC2–PC3 are shown. Only two DECs involved in pathway presentation are found in both IR-f vs. SO-f and IR-s vs. SO-s comparisons, are shown at the bottom of the figure. Lines connecting DECs and signaling pathways indicate that DECs compete with DEGs associated with pathways
